B cell maturation antigen
Class: catalytic receptor
Family: Tumour necrosis factor (TNF) receptor family
Genes: human TNFRSF17; mouse Tnfrsf17; rat Tnfrsf17

Ligands:
1. Endogenous: APRIL [TNFSF13] (non-selective; human)
2. Endogenous: BAFF [TNFSF13B] (non-selective; human)
3. Approved drug: belantamab mafodotin (antibody, binding; pKd 9.8; human)
4. Approved drug: linvoseltamab (antibody, binding; pEC50 7.6; human; PMID 33651100)
5. cizutamig (antibody, binding; human; PMID 40465538)
6. gamgertamig (antibody, binding; pKd 9.8; monkey)
7. gamgertamig (antibody, binding, selective; pKd 8.9; human)

Rank order of potency: TRAF1, TRAF2, TRAF3, TRAF5, TRAF6 (Human)